microRNA: mmu-miR-5098
Species: Mus musculus
Database: miRTarBase
Content: experimentally tested microRNA to target interactions; genes are those of the organism named

Weak evidence from HITS-CLIP, PMID 19536157 (1):
- Zfp39 (zinc finger protein 39)

Weak evidence from HITS-CLIP, PMID 21258322 (5):
- Nat8f3 (N-acetyltransferase 8 (GCN5-related) family member 3)
- Nat8f6 (N-acetyltransferase 8 (GCN5-related) family member 6)
- Nkain3 (Na+/K+ transporting ATPase interacting 3)
- Thap1 (THAP domain containing, apoptosis associated protein 1)
- Tyw1 (tRNA-yW synthesizing protein 1 homolog (S. cerevisiae))

Weak evidence from HITS-CLIP, PMID 23142080 (10):
- Rapgef6 (Rap guanine nucleotide exchange factor (GEF) 6)
- Acvr2a (activin receptor IIA)
- Tia1 (cytotoxic granule-associated RNA binding protein 1)
- Ebf3 (early B cell factor 3)
- Fbxl17 (F-box and leucine-rich repeat protein 17)
- Itgb4 (integrin beta 4)
- Cd28 (CD28 antigen)
- Tspan13 (tetraspanin 13)
- Prok2 (prokineticin 2)
- Ccdc88a (coiled coil domain containing 88A)

Weak evidence from HITS-CLIP, PMID 23597149 (2):
Slc25a46, Disp3

Weak evidence from HITS-CLIP, PMID 25083871 (39):
Acad9 Adtrp Agtrap Akirin2 Avpr1a B3galnt1 Cep97 Cpd Crp Dpy19l3 Efna5 Gabpb2 Glod4 Gm10778 Hecw1 Htr1f Il15ra Impg2 Isg15 Nrxn3 Nutm2 Oxsm Pabir2 Pcdh20 Phf14
Pitpnb Prpf18 Ptpn3 Rufy2 Scube1 Serpinb10 Slc28a3 Snx27 Syne1 Taf3 Tfam Wdr5 Ybey Zfp608
